Paving the Way for Lignin Valorisation: Recent Advances in Bioengineering, Biorefining and Catalysis
Paving the Way for Lignin Valorisation: Recent Advances in Bioengineering, Biorefining and Catalysis. Roberto Rinaldi, et al. Angew Chem Int Ed Engl. 2016 Jul 11;55(29):8164-8215. PMC6680216, SF2

Incorporation of non‐native monomers in the lignification process, via genetic modification to the phenylpropanoid biosynthetic pathway (Scheme , see asterisked intermediates that are either the new monomers themselves, or give rise to a new monomer via the subsequent transformations shown here). The incorporation of new monomers (highlighted in red) by the same radical coupling modes gives rise to new structures in the lignin polymer (Table ), mainly as a result of new opportunities for rearomatisation of the intermediate quinone methides: a) In CCoAOMT‐deficient softwoods, caffeyl alcohol is incorporated into the lignins producing benzodioxane structures. Some plants, such as vanilla, make lignin in their seed coats entirely from caffeyl alcohol, producing a polymer that is almost entirely composed of long chains of benzodioxane units. b) Employing a novel monolignol transferase enzyme, FMT, Feruloyl‐CoA can be conjugated to a monolignol, coniferyl alcohol (CA) or sinapyl alcohol (SA), to produce monolignol ferulate conjugates. Formation of labile ester linkages in the lignin polymer backbone can be achieved via lignification with a proportion of its monomer pool as these monolignol ferulate conjugates. Conjugates of this type are incorporated into the lignin structure in the same manner as conventional monomers. c) Ferulic acid itself can be formed either via the action of the enzyme HCALDH or by downregulation of CCR (Scheme ). During lignification, double‐β‐O‐4‐coupling is undergone, to yield acid‐labile acetal bonds in the lignin. d) The intermediate, coniferaldehyde, accumulates in CAD‐deficient plants and can be incorporated into lignins via β‐O‐4‐coupling (shown) as well as other modes (not shown); the β‐O‐4‐coupling product is unsaturated due to the acidity of the β‐proton in the quinone methide intermediate that allows rearomatisation via H‐abstraction. e) In COMT‐deficient angiosperms, the intermediate 5‐hydroxyconiferaldehyde that accumulates can still be reduced by CAD, producing 5‐hydroxyconiferyl alcohol that, like caffeyl alcohol, produces benzodioxane analogues in the lignin. f) Sinapaldehyde also incorporates into lignins in CAD‐deficient angiosperms.
